Caption: Biosynthesis of l-DOPA from glucose in E. coli.The yellow area shows the EMP pathway and TCA cycle in E. coli. The green area shows the PPP. The puple area shows the synthetic pathway of aromatic amino acids and their derivatives. PTS, phosphoenolpyruvate-dependent glucose phosphate transport system including crr, ptsg and other enzyme components; galP, galactose permease; glK, glucokinase; gdH, glucose dehydrogenase; gntK, gluconate kinase; zwf, glucose-6-phosphate dehydrogenase; tktA, transketolase; talB, transaldolase B; ppsA, phosphoenolpyruvate synthase; pykF, pyruvate kinase f; pykA, pyruvate kinase A; aroGfbr/aroH/aroF, 3-deoxy-d-mannitol-7-phosphate synthase; TyrR, tyrR regulatory protein; tyrAfbr, prephenylalanine dehydrogenase; tyrB, tyrosine aminotransferase; HpaB, 4-hydroxyphenylacetone monooxygenase; HpaC, 4-hydroxyphenylacetic acid monooxygenase reductase. Glu, glucose; GA, gluconic acid; G6P, glucose-6-phosphate; 6-pga, 6-phosphogluconic acid; E4P, erythritose 4-phosphate; PEP, phosphoenolpyruvic acid; PYR, pyruvic acid; DAHP, 3-deoxy-d-arabinoyl-heptanosylate; CHA, branched-chain amino acid; PPA, prebenzoic acid; HPP, p-hydroxyphenylpyruvic acid; l-DOPA, levodopa
Paper: Efficient synthesis of l-DOPA in Escherichia coli via cofactor and enzyme engineering. Lihao Deng, et al. Synth Syst Biotechnol. 2026 Mar;11(NA). PMC12523793, F1
Pathway figure: Biosynthesis of l-DOPA from glucose in E
